Reaction: D-glucose 6-phosphate (MNXM1364111) = 1D-myo-inositol 3-phosphate (MNXM1364686)
Mass and charge balanced.
Compounds:
- D-glucose 6-phosphate (MNXM1364111; chebi:61548), C6H11O9P, charge -2, SMILES O=P([O-])([O-])OC[C@H]1OC(O)[C@H](O)[C@@H](O)[C@@H]1O
- 1D-myo-inositol 3-phosphate (MNXM1364686; chebi:58401), C6H11O9P, charge -2, SMILES O=P([O-])([O-])O[C@@H]1[C@@H](O)[C@H](O)[C@@H](O)[C@H](O)[C@@H]1O

The same reaction in each source database:
- BiGG: 1D-myo-Inositol 3-phosphate = D-Glucose 6-phosphate
- KEGG: D-Glucose 6-phosphate <=> 1D-myo-Inositol 3-phosphate
- MetaCyc: D-glucopyranose 6-phosphate => 1D-myo-inositol 3-monophosphate
- Rhea: D-glucose 6-phosphate = 1D-myo-inositol 3-phosphate
- SABIO-RK: 1D-myo-Inositol 3-phosphate = D-Glucose 6-phosphate
- ModelSEED: D-glucose-6-phosphate = Inositol 3-phosphate
- VMH: D-Glucose 6-phosphate => 1D-myo-inositol 3-phosphate(2-)

Names: 1D-myo-inositol-3-phosphate lyase (isomerizing); 1L-myo-inositol-1-phosphate lyase (isomerizing); D-glucose 6-phosphate cycloaldolase; Inositol-3-phosphate synthase; R07324; glucocycloaldolase; glucose 6-phosphate cyclase; glucose-6-phosphate inositol monophosphate cycloaldolase; inositol 1-phosphate synthatase; inositol 1-phosphate synthetase; inositol-3-phosphate synthase; myo-inositol-1-phosphate synthase; MYO-INOSITOL-1-PHOSPHATE-SYNTHASE-RXN.c; MYO-INOSITOL-1-PHOSPHATE-SYNTHASE-RXN.e
EC numbers: 5.5.1.4 (inositol-3-phosphate synthase)
Source identifiers: BiGG MI3PS, KEGG R07324, MetaCyc MYO-INOSITOL-1-PHOSPHATE-SYNTHASE-RXN, Rhea 10716, SABIO-RK 1181, ModelSEED rxn05072, ModelSEED rxn20219, ModelSEED rxn38173, VMH HMR_6572
MetaNetX MNXR195410
